Quinine
Blattella germanica, Comparative Toxicogenomics Database, MeSH D011803

Effects on cell and tissue processes:
- Quinine results in increased negative regulation of ATP-dependent activity, in Brain (PMID 27634281)
- Quinine results in increased response to insecticide, in Body Regions (PMID 27634281)
- [Quinine results in increased response to insecticide] which results in increased susceptibility to Chlorpyrifos, in Body Regions (PMID 27634281)
